A mathematical model

Compartments: Media (size 1); Cytosol (size 1); Nucleus (size 1); Media_Cytosol_Membrane (size 1); Cytosol_Nucleus_Membrane (size 1)

Species
- AKT: in Cytosol
- BCR: in Media_Cytosol_Membrane; initial false
- BLNK: in Cytosol
- BTK: in Cytosol
- CD22: in Media_Cytosol_Membrane; initial false
- ERK: in Nucleus
- Gene expression: symbol GeneExpression; in Nucleus
- GRB/SOS: symbol GRB_SOS; in Cytosol
- IκB: symbol IkB; in Cytosol
- IKK: in Cytosol
- JAK: in Cytosol; initial false
- LAT: in Cytosol
- MEK: in Cytosol
- MEKK: in Cytosol
- MKK: in Cytosol
- mTOR: in Cytosol
- NFκB: symbol NFkB; in Nucleus
- p38: in Nucleus
- PI3K: in Cytosol
- PKC: in Cytosol
- PLC: in Cytosol
- RAF: in Cytosol
- RAS: in Cytosol
- RSK: in Cytosol
- S6: in Nucleus
- SFK: in Cytosol
- SHP: in Cytosol
- SLP76: in Cytosol
- STAT1: in Nucleus
- STAT3: in Nucleus
- STAT5: in Nucleus
- SYK: in Cytosol
- TCR: in Media_Cytosol_Membrane; initial false
- Zap70: in Cytosol

Rules and equations
- AKT = PI3K
- BLNK = SYK
- BTK = SYK
- ERK = MEK
- GeneExpression = STAT1 or STAT3 or STAT5 or S6 or ERK or p38 or NFkB
- GRB_SOS = BLNK or PLC
- IkB = IKK
- IKK = PKC
- LAT = Zap70
- MEK = RAF
- MEKK = PKC
- MKK = MEKK
- mTOR = AKT
- NFkB = IkB
- p38 = MKK
- PI3K = BTK
- PKC = PLC
- PLC = BTK or PI3K or BLNK or LAT or Zap70
- RAF = RAS
- RAS = GRB_SOS or PKC
- RSK = ERK
- S6 = mTOR or RSK
- SFK = SHP
- SHP = CD22 and not SFK
- SLP76 = LAT
- STAT1 = SFK or JAK
- STAT3 = SFK or JAK
- STAT5 = SFK or JAK
- SYK = BCR or SFK
- Zap70 = TCR

This is PBMC immune signaling (SBML model, repository CovertLab/NetworkPainter).



Title: PBMC immune signaling
Subject: This diagram depicts the human peripheral blood mononuclear cell (PBMC) immune signaling network. PBMCs are a critical component of the immune system, helping fight infection and adapt to intruders. The diagram is modified from Figure S6 of Bodenmiller et al., 2012.
Author: Jonathan Karr
Creator: NetworkAnalyzer
Created: Tue Jan 29 2013 07:03:30 PM